Quercetin degradation: steps and enzymes across species

Class: Flavonoid metabolism. Curated in 18 organisms.

Members:
- Quercetin 2,3-dioxygenase (EC 1.13.11.24), 4 proteins: quercetin + O2 = 2-(3,4-dihydroxybenzoyloxy)-4,6-dihydroxybenzoate + CO
- Pirin (EC 1.13.11.24), 3 proteins: quercetin + O2 = 2-(3,4-dihydroxybenzoyloxy)-4,6-dihydroxybenzoate + CO
- Flavone 3'-O-methyltransferase 1 (EC 2.1.1.42, 2.1.1.4, 2.1.1.68, 2.1.1.-), 1 protein: a 3'-hydroxyflavone + S-adenosyl-L-methionine = a 3'-methoxyflavone + S-adenosyl-L-homocysteine + H(+); N-acetylserotonin + S-adenosyl-L-methionine = melatonin + S-adenosyl-L-homocysteine + H(+); (E)-caffeate + S-adenosyl-L-methionine = (E)-ferulate + S-adenosyl-L-homocysteine + H(+); quercetin + S-adenosyl-L-methionine = isorhamnetin + S-adenosyl-L-homocysteine + H(+); serotonin + S-adenosyl-L-methionine = 5-methoxytryptamine + S-adenosyl-L-homocysteine + H(+)
- Flavone 3'-O-methyltransferase 1 (EC 2.1.1.42, 2.1.1.4, 2.1.1.68), 1 protein: a 3'-hydroxyflavone + S-adenosyl-L-methionine = a 3'-methoxyflavone + S-adenosyl-L-homocysteine + H(+); N-acetylserotonin + S-adenosyl-L-methionine = melatonin + S-adenosyl-L-homocysteine + H(+); (E)-caffeate + S-adenosyl-L-methionine = (E)-ferulate + S-adenosyl-L-homocysteine + H(+)
- Putative quercetin 2,3-dioxygenase PA1205 (EC 1.13.11.24), 1 protein: quercetin + O2 = 2-(3,4-dihydroxybenzoyloxy)-4,6-dihydroxybenzoate + CO
- Putative quercetin 2,3-dioxygenase PA1210 (EC 1.13.11.24), 1 protein: quercetin + O2 = 2-(3,4-dihydroxybenzoyloxy)-4,6-dihydroxybenzoate + CO
- Putative quercetin 2,3-dioxygenase PA2418 (EC 1.13.11.24), 1 protein: quercetin + O2 = 2-(3,4-dihydroxybenzoyloxy)-4,6-dihydroxybenzoate + CO
- Putative quercetin 2,3-dioxygenase PA3240 (EC 1.13.11.24), 1 protein: quercetin + O2 = 2-(3,4-dihydroxybenzoyloxy)-4,6-dihydroxybenzoate + CO
- Putative quercetin 2,3-dioxygenase ZMO1337 (EC 1.13.11.24), 1 protein: quercetin + O2 = 2-(3,4-dihydroxybenzoyloxy)-4,6-dihydroxybenzoate + CO
- Putative quercetin 2,3-dioxygenase Ta0133 (EC 1.13.11.24), 1 protein: quercetin + O2 = 2-(3,4-dihydroxybenzoyloxy)-4,6-dihydroxybenzoate + CO
- Putative quercetin 2,3-dioxygenase PM1685 (EC 1.13.11.24), 1 protein: quercetin + O2 = 2-(3,4-dihydroxybenzoyloxy)-4,6-dihydroxybenzoate + CO
- Putative quercetin 2,3-dioxygenase sll1773 (EC 1.13.11.24), 1 protein: quercetin + O2 = 2-(3,4-dihydroxybenzoyloxy)-4,6-dihydroxybenzoate + CO
- Putative quercetin 2,3-dioxygenase MT0190 (EC 1.13.11.24), 1 protein: quercetin + O2 = 2-(3,4-dihydroxybenzoyloxy)-4,6-dihydroxybenzoate + CO
- Putative quercetin 2,3-dioxygenase Rv0181c (EC 1.13.11.24), 1 protein: quercetin + O2 = 2-(3,4-dihydroxybenzoyloxy)-4,6-dihydroxybenzoate + CO
- Putative quercetin 2,3-dioxygenase Mb0187c (EC 1.13.11.24), 1 protein: quercetin + O2 = 2-(3,4-dihydroxybenzoyloxy)-4,6-dihydroxybenzoate + CO
- Putative quercetin 2,3-dioxygenase VC_A0969 (EC 1.13.11.24), 1 protein: quercetin + O2 = 2-(3,4-dihydroxybenzoyloxy)-4,6-dihydroxybenzoate + CO
